SLC16A1: pathway-derived functional interactions
Reactome functional interaction network. Organism: Homo sapiens.

SLC16A1 is acted on by [expression control] USF1.
SLC16A1 is functionally linked, without direction, to [same complex, shared input] BSG.